LPS lipid A biosynthesis in Bartonella tribocorum (strain DSM 28219 / CCUG 45778 / CIP 105476 / IBS 506)

Class: Bacterial outer membrane biogenesis

Member: Bifunctional protein GlmU, gene glmU (BT_1367), UniProt A9IVJ6, EC 2.7.7.23, 2.3.1.157
  alpha-D-glucosamine 1-phosphate + acetyl-CoA = N-acetyl-alpha-D-glucosamine 1-phosphate + CoA + H(+) [RHEA:13725]
  N-acetyl-alpha-D-glucosamine 1-phosphate + UTP + H(+) = UDP-N-acetyl-alpha-D-glucosamine + diphosphate [RHEA:13509]
  Cofactors: Mg(2+)
  Location: Cytoplasm
  Function: Catalyzes the last two sequential reactions in the de novo biosynthetic pathway for UDP-N-acetylglucosamine (UDP-GlcNAc). The C-terminal domain catalyzes the transfer of acetyl group from acetyl coenzyme A to glucosamine-1-phosphate (GlcN-1-P) to produce N-acetylglucosamine-1-phosphate (GlcNAc-1-P), which is converted into UDP-GlcNAc by the transfer of uridine 5-monophosphate (from uridine 5-triphosphate), a reaction catalyzed by the N-terminal domain.
  Evidence for the pathway: by sequence model
Member: UDP-3-O-acylglucosamine N-acyltransferase, gene lpxD (BT_0919), UniProt A9ISM1, EC 2.3.1.191
  a UDP-3-O-[(3R)-3-hydroxyacyl]-alpha-D-glucosamine + a (3R)-hydroxyacyl-[ACP] = a UDP-2-N,3-O-bis[(3R)-3-hydroxyacyl]-alpha-D-glucosamine + holo-[ACP] + H(+) [RHEA:53836]
  Function: Catalyzes the N-acylation of UDP-3-O-acylglucosamine using 3-hydroxyacyl-ACP as the acyl donor. Is involved in the biosynthesis of lipid A, a phosphorylated glycolipid that anchors the lipopolysaccharide to the outer membrane of the cell.
  Evidence for the pathway: by sequence model
